Fludrocortisone
Homo sapiens, Comparative Toxicogenomics Database, MeSH D005438

Fludrocortisone results in decreased expression of mRNA:
- BMP6, CXCL8, EREG, IL1A, IL1B, PTGS2, SLC7A11, TNFAIP6 (PMID 32816093)

Fludrocortisone results in increased expression of protein:
- CCL3, CCL4 (PMID 20116850)
- KLK3 (PMID 11956172)

Fludrocortisone results in increased expression of mRNA:
- MET, PID1, SLPI (PMID 32816093)

Fludrocortisone results in decreased expression of protein:
- CCL2, VEGFA (PMID 20116850)

Interactions in context:
- bicalutamide inhibits the reaction [Fludrocortisone results in increased activity of AR protein mutant form] (PMID 11956172)
- Fludrocortisone binds to and results in increased activity of AR protein mutant form (PMID 11956172)
- Mifepristone inhibits the reaction [Fludrocortisone results in increased activity of AR protein mutant form] (PMID 11956172)
- Fludrocortisone binds to and results in increased activity of NR3C1 protein (PMID 11956172)
- [Fludrocortisone binds to and results in increased activity of NR3C2 protein] which results in decreased abundance of Hydrocortisone (PMID 16566900)
- [Fludrocortisone binds to and results in increased activity of NR3C2 protein] which results in decreased expression of POMC protein (PMID 16566900)

Effects on cell and tissue processes:
- [Phenylephrine co-treated with Fludrocortisone co-treated with Ephedrine co-treated with Yohimbine] results in increased regulation of blood pressure, in Blood Vessels (PMID 10369619)
